Transport, Outer Membrane Porin in Shigella dysenteriae Sd197 (part 2 of 2)
Subsystem of iSDY_1059, a genome-scale metabolic model of Shigella dysenteriae Sd197. It holds 271 reactions and 3 genes.

reaction | equation | compartment | EC | gene rule | PMID
GDP transport via diffusion (extracellular to periplasm) | GDP [extracellular space] <-> GDP [periplasm] | several | - | ompC [SDY_0861] or ompF [SDY_2328] | -
Glycolate transport via diffusion (extracellular to periplasm) | Glycolate [extracellular space] <-> Glycolate [periplasm] | several | - | ompF [SDY_2328] or ompC [SDY_0861] | -
Glycerol transport via diffusion (extracellular to periplasm) | Glycerol [extracellular space] <-> Glycerol [periplasm] | several | - | ompF [SDY_2328] or ompC [SDY_0861] | -
Glycine transport via diffusion (extracellular to periplasm) | Glycine [extracellular space] <-> Glycine [periplasm] | several | - | ompF [SDY_2328] or ompC [SDY_0861] | -
D-gluconate transport via diffusion (extracellular to periplasm) | D-Gluconate [extracellular space] <-> D-Gluconate [periplasm] | several | - | ompF [SDY_2328] or ompC [SDY_0861] | -
GMP transport via diffusion (extracellular to periplasm) | GMP [extracellular space] <-> GMP [periplasm] | several | - | ompC [SDY_0861] or ompF [SDY_2328] | -
IMP transport via diffusion (extracellular to periplasm) | IMP [extracellular space] <-> IMP [periplasm] | several | - | ompF [SDY_2328] or ompC [SDY_0861] | -
Indole transport via diffusion (extracellular to periplasm) | Indole [extracellular space] <-> Indole [periplasm] | several | - | ompF [SDY_2328] or ompC [SDY_0861] | -
Inositol transport via diffusion (extracellular to periplasm) | Myo-Inositol [extracellular space] <-> Myo-Inositol [periplasm] | several | - | ompF [SDY_2328] or ompC [SDY_0861] | -
Guanosine transport via diffusion (extracellular to periplasm) | Guanosine [extracellular space] <-> Guanosine [periplasm] | several | - | ompF [SDY_2328] or ompC [SDY_0861] | -
Glutathione (ox) transport via diffusion (extracellular to periplasm) | Oxidized glutathione [extracellular space] <-> Oxidized glutathione [periplasm] | several | - | ompF [SDY_2328] or ompC [SDY_0861] | -
Isethionate transport via diffusion (extracellular to periplasm) | Isethionic acid [extracellular space] <-> Isethionic acid [periplasm] | several | - | ompF [SDY_2328] or ompC [SDY_0861] | -
Glutathione transport via diffusion (extracellular to periplasm) | Reduced glutathione [extracellular space] <-> Reduced glutathione [periplasm] | several | - | ompF [SDY_2328] or ompC [SDY_0861] | -
GTP transport via diffusion (extracellular to periplasm) | GTP [extracellular space] <-> GTP [periplasm] | several | - | ompF [SDY_2328] or ompC [SDY_0861] | -
Potassium transport via diffusion (extracellular to periplasm) | Potassium [extracellular space] <-> Potassium [periplasm] | several | - | ompF [SDY_2328] or ompC [SDY_0861] | -
Mercury (Hg+2) transport via diffusion (extracellular to periplasm) | Mercury charged 2 [extracellular space] <-> Mercury charged 2 [periplasm] | several | - | ompF [SDY_2328] or ompC [SDY_0861] | -
Hydrogen peroxide transport via diffusion (external) | Hydrogen peroxide [extracellular space] <-> Hydrogen peroxide [periplasm] | several | - | ompF [SDY_2328] or ompC [SDY_0861] | -
H2O transport via diffusion (extracellular to periplasm) | H2O [extracellular space] <-> H2O [periplasm] | several | - | ompA [SDY_0930] or ompC [SDY_0861] or ompF [SDY_2328] (can also be spontaneous) | -
L-lactate transport via diffusion (extracellular to periplasm) | L-Lactate [extracellular space] <-> L-Lactate [periplasm] | several | - | ompF [SDY_2328] or ompC [SDY_0861] | -
L-alanyl-D-glutamate transport via diffusion (extracellular to periplasm) | L-alanine-D-glutamate [extracellular space] <-> L-alanine-D-glutamate [periplasm] | several | - | ompC [SDY_0861] or ompF [SDY_2328] | -
H2s transport via diffusion (extracellular to periplasm) | Hydrogen sulfide [extracellular space] <-> Hydrogen sulfide [periplasm] | several | - | ompF [SDY_2328] or ompC [SDY_0861] | -
Hydrogen transport via diffusion (extracellular to periplasm) | Hydrogen [extracellular space] <-> Hydrogen [periplasm] | several | - | ompF [SDY_2328] or ompC [SDY_0861] | -
L-alanyl-L-glutamate transport via diffusion (extracellular to periplasm) | L-alanine-L-glutamate [extracellular space] <-> L-alanine-L-glutamate [periplasm] | several | - | ompC [SDY_0861] or ompF [SDY_2328] | -
Lactose transport via diffusion (extracellular to periplasm) | Lactose [extracellular space] <-> Lactose [periplasm] | several | - | ompF [SDY_2328] or ompC [SDY_0861] | -
3-hydroxycinnamic acid transport via diffusion (extracellular to periplasm) | 3-hydroxycinnamic acid [extracellular space] <-> 3-hydroxycinnamic acid [periplasm] | several | - | ompF [SDY_2328] or ompC [SDY_0861] | -
L-leucine transport via diffusion (extracellular to periplasm) | L-Leucine [extracellular space] <-> L-Leucine [periplasm] | several | - | ompF [SDY_2328] or ompC [SDY_0861] | -
L-histidine transport via diffusion (extracellular to periplasm) | L-Histidine [extracellular space] <-> L-Histidine [periplasm] | several | - | ompF [SDY_2328] or ompC [SDY_0861] | -
Lipoate transport via diffusion (extracellular to periplasm) | Lipoate [extracellular space] <-> Lipoate [periplasm] | several | - | ompC [SDY_0861] or ompF [SDY_2328] | -
L-lysine transport via diffusion (extracellular to periplasm) | L-Lysine [extracellular space] <-> L-Lysine [periplasm] | several | - | ompF [SDY_2328] or ompC [SDY_0861] | -
L-Lyxose transport via diffusion (extracellular to periplasm) | L-Lyxose [extracellular space] <-> L-Lyxose [periplasm] | several | - | ompF [SDY_2328] or ompC [SDY_0861] | -
D-Malate transport via diffusion (extracellular to periplasm) | D-Malate [extracellular space] <-> D-Malate [periplasm] | several | - | ompC [SDY_0861] or ompF [SDY_2328] | -
L-homoserine transport via diffusion (extracellular to periplasm) | L-Homoserine [extracellular space] <-> L-Homoserine [periplasm] | several | - | ompF [SDY_2328] or ompC [SDY_0861] | -
Malate transport via diffusion (extracellular to periplasm) | L-Malate [extracellular space] <-> L-Malate [periplasm] | several | - | ompF [SDY_2328] or ompC [SDY_0861] | -
Mannose 6-phosphate transport via diffusion (extracellular to periplasm) | D-Mannose 6-phosphate [extracellular space] <-> D-Mannose 6-phosphate [periplasm] | several | - | ompF [SDY_2328] or ompC [SDY_0861] | -
2-O-alpha-mannosyl-D-glycerate transport via diffusion (extracellular to periplasm) | 2(alpha-D-Mannosyl)-D-glycerate [extracellular space] <-> 2(alpha-D-Mannosyl)-D-glycerate [periplasm] | several | - | ompF [SDY_2328] or ompC [SDY_0861] | -
D-mannose transport via diffusion (extracellular to periplasm) | D-Mannose [extracellular space] <-> D-Mannose [periplasm] | several | - | ompF [SDY_2328] or ompC [SDY_0861] | -
3-(3-hydroxyphenyl)propionate transport via diffusion (extracellular to periplasm) | 3-(3-hydroxy-phenyl)propionate [extracellular space] <-> 3-(3-hydroxy-phenyl)propionate [periplasm] | several | - | ompF [SDY_2328] or ompC [SDY_0861] | -
Melibiose transport via diffusion (extracellular to periplasm) | Melibiose [extracellular space] <-> Melibiose [periplasm] | several | - | ompF [SDY_2328] or ompC [SDY_0861] | -
Methanol transport via diffusion (extracellular to periplasm) | Methanol [extracellular space] <-> Methanol [periplasm] | several | - | ompF [SDY_2328] or ompC [SDY_0861] | -
D-methionine transport via diffusion (extracellular to periplasm) | D-Methionine [extracellular space] <-> D-Methionine [periplasm] | several | - | ompF [SDY_2328] or ompC [SDY_0861] | -
L-methionine S-oxide diffusion (extracellular) | L-Methionine Sulfoxide [extracellular space] <-> L-Methionine Sulfoxide [periplasm] | several | - | ompF [SDY_2328] or ompC [SDY_0861] | -
L-methionine R-oxide diffusion (extracellular) | L-methionine-R-sulfoxide [extracellular space] <-> L-methionine-R-sulfoxide [periplasm] | several | - | ompF [SDY_2328] or ompC [SDY_0861] | -
L-methionine transport via diffusion (extracellular to periplasm) | L-Methionine [extracellular space] <-> L-Methionine [periplasm] | several | - | ompF [SDY_2328] or ompC [SDY_0861] | -
Magnesium (Mg+2) transport via diffusion (extracellular to periplasm) | Magnesium [extracellular space] <-> Magnesium [periplasm] | several | - | ompF [SDY_2328] or ompC [SDY_0861] | -
Methanesulfonate transport via diffusion (extracellular to periplasm) | Methanesulfonate [extracellular space] <-> Methanesulfonate [periplasm] | several | - | ompF [SDY_2328] or ompC [SDY_0861] | -
Minocycline transport via diffusion (extracellular to periplasm) | Minocycline [extracellular space] <-> Minocycline [periplasm] | several | - | ompC [SDY_0861] or ompF [SDY_2328] | -
Nitrious oxide transport via diffusion (extracellular to periplasm) | Nitrous oxide [extracellular space] <-> Nitrous oxide [periplasm] | several | - | ompF [SDY_2328] or ompC [SDY_0861] | -
Nicotinic acid transport via diffusion (extracellular to periplasm) | Nicotinate [extracellular space] <-> Nicotinate [periplasm] | several | - | ompF [SDY_2328] or ompC [SDY_0861] | -
Hexanoate transport via diffusion (extracellular to periplasm) | Hexanoate (n-C6:0) [extracellular space] <-> Hexanoate (n-C6:0) [periplasm] | several | - | ompC [SDY_0861] or ompF [SDY_2328] | -
S-methyl-L-methionine transport via diffusion (extracellular to periplasm) | S-Methyl-L-methionine [extracellular space] <-> S-Methyl-L-methionine [periplasm] | several | - | ompF [SDY_2328] or ompC [SDY_0861] | -
Sodium transport via diffusion (extracellular to periplasm) | Sodium [extracellular space] <-> Sodium [periplasm] | several | - | ompF [SDY_2328] or ompC [SDY_0861] | -
Mannitol transport via diffusion (extracellular to periplasm) | D-Mannitol [extracellular space] <-> D-Mannitol [periplasm] | several | - | ompF [SDY_2328] or ompC [SDY_0861] | -
Manganese (Mn+2) transport via diffusion (extracellular to periplasm) | Manganese [extracellular space] <-> Manganese [periplasm] | several | - | ompF [SDY_2328] or ompC [SDY_0861] | -
Molybdate transport via diffusion (extracellular to periplasm) | Molybdate [extracellular space] <-> Molybdate [periplasm] | several | - | ompF [SDY_2328] or ompC [SDY_0861] | -
Ammonia transport via diffusion (extracellular to periplasm) | Ammonium [extracellular space] <-> Ammonium [periplasm] | several | - | ompF [SDY_2328] or ompC [SDY_0861] | -
Nickel transport via diffusion (extracellular to periplasm) | Nickel [extracellular space] <-> Nickel [periplasm] | several | - | ompF [SDY_2328] or ompC [SDY_0861] | -
Hypoxanthine transport via diffusion (extracellular to periplasm) | Hypoxanthine [extracellular space] <-> Hypoxanthine [periplasm] | several | - | ompF [SDY_2328] or ompC [SDY_0861] | -
NMN transport via diffusion (extracellular to periplasm) | NMN [extracellular space] <-> NMN [periplasm] | several | - | ompF [SDY_2328] or ompC [SDY_0861] | -
Superoxide anion transport via diffusion (extracellular to periplasm) | Superoxide anion [extracellular space] <-> Superoxide anion [periplasm] | several | - | ompC [SDY_0861] or ompF [SDY_2328] | -
Oxygen transport via diffusion (extracellular to periplasm) | O2 [extracellular space] <-> O2 [periplasm] | several | - | ompF [SDY_2328] or ompC [SDY_0861] | -
Nitrite transport via diffusion (extracellular to periplasm) | Nitrite [extracellular space] <-> Nitrite [periplasm] | several | - | ompF [SDY_2328] or ompC [SDY_0861] | -
Nitrate transport via diffusion (extracellular to periplasm) | Nitrate [extracellular space] <-> Nitrate [periplasm] | several | - | ompF [SDY_2328] or ompC [SDY_0861] | -
Octanoate transport via diffusion (extracellular to periplasm) | Octanoate (n-C8:0) [extracellular space] <-> Octanoate (n-C8:0) [periplasm] | several | - | ompF [SDY_2328] or ompC [SDY_0861] | -
Proton transport via diffusion (extracellular to periplasm) | H+ [extracellular space] <-> H+ [periplasm] | several | - | ompF [SDY_2328] or ompC [SDY_0861] | -
Nitric oxide transport via diffusion (extracellular to periplasm) | Nitric oxide [extracellular space] <-> Nitric oxide [periplasm] | several | - | ompF [SDY_2328] or ompC [SDY_0861] | -
Ornithine transport via diffusion (extracellular to periplasm) | Ornithine [extracellular space] <-> Ornithine [periplasm] | several | - | ompF [SDY_2328] or ompC [SDY_0861] | -
Orotate transport via diffusion (extracellular to periplasm) | Orotate [extracellular space] <-> Orotate [periplasm] | several | - | ompC [SDY_0861] or ompF [SDY_2328] | -
Phenethylacetaldehyde transport via diffusion (extracellular to periplasm) | Phenylacetaldehyde [extracellular space] <-> Phenylacetaldehyde [periplasm] | several | - | ompF [SDY_2328] or ompC [SDY_0861] | -
Phenethylamine transport via diffusion (extracellular to periplasm) | Phenethylamine [extracellular space] <-> Phenethylamine [periplasm] | several | - | ompF [SDY_2328] or ompC [SDY_0861] | -
L-phenylalanine transport via diffusion (extracellular to periplasm) | L-Phenylalanine [extracellular space] <-> L-Phenylalanine [periplasm] | several | - | ompF [SDY_2328] or ompC [SDY_0861] | -
Phosphate transport via diffusion (extracellular to periplasm) | Phosphate [extracellular space] <-> Phosphate [periplasm] | several | - | ompF [SDY_2328] or ompC [SDY_0861] | -
L-idonate transport via diffusion (extracellular to periplasm) | L-Idonate [extracellular space] <-> L-Idonate [periplasm] | several | - | ompF [SDY_2328] or ompC [SDY_0861] | -
Pantothenate transport via diffusion (extracellular to periplasm) | (R)-Pantothenate [extracellular space] <-> (R)-Pantothenate [periplasm] | several | - | ompF [SDY_2328] or ompC [SDY_0861] | -
Propanal transport via diffusion (extracellular to periplasm) | Propanal [extracellular space] <-> Propanal [periplasm] | several | - | ompF [SDY_2328] or ompC [SDY_0861] | -
Propionate transport via diffusion | Propionate (n-C3:0) [extracellular space] <-> Propionate (n-C3:0) [periplasm] | several | - | ompF [SDY_2328] or ompC [SDY_0861] | -
Putrescine transport via diffusion (extracellular to periplasm) | Putrescine [extracellular space] <-> Putrescine [periplasm] | several | - | ompF [SDY_2328] or ompC [SDY_0861] | -
Pyridoxamine transport via diffusion (extracellular) | Pyridoxamine [extracellular space] <-> Pyridoxamine [periplasm] | several | - | ompC [SDY_0861] or ompF [SDY_2328] | -
3-phenylpropionate transport via diffusion (extracellular to periplasm) | Phenylpropanoate [extracellular space] <-> Phenylpropanoate [periplasm] | several | - | ompF [SDY_2328] or ompC [SDY_0861] | -
Phosphonate transport via diffusion (extracellular to periplasm) | Phosphonate [extracellular space] <-> Phosphonate [periplasm] | several | - | ompF [SDY_2328] or ompC [SDY_0861] | -
Pyridoxine transport via diffusion (extracellular) | Pyridoxine [extracellular space] <-> Pyridoxine [periplasm] | several | - | ompC [SDY_0861] or ompF [SDY_2328] | -
L-isoleucine transport via diffusion (extracellular to periplasm) | L-Isoleucine [extracellular space] <-> L-Isoleucine [periplasm] | several | - | ompF [SDY_2328] or ompC [SDY_0861] | -
Pyridoxal transport via diffusion (extracellular) | Pyridoxal [extracellular space] <-> Pyridoxal [periplasm] | several | - | ompC [SDY_0861] or ompF [SDY_2328] | -
L-Prolinylglycine transport via diffusion (extracellular to periplasm) | L-Prolinylglycine [extracellular space] <-> L-Prolinylglycine [periplasm] | several | - | ompF [SDY_2328] or ompC [SDY_0861] | -
Pyruvate transport via diffusion (extracellular to periplasm) | Pyruvate [extracellular space] <-> Pyruvate [periplasm] | several | - | ompF [SDY_2328] or ompC [SDY_0861] | -
Quinate transport via diffusion (extracellular to periplasm) | Quinate [extracellular space] <-> Quinate [periplasm] | several | - | ompC [SDY_0861] or ompF [SDY_2328] | -
L-proline transport via diffusion (extracellular to periplasm) | L-Proline [extracellular space] <-> L-Proline [periplasm] | several | - | ompC [SDY_0861] or ompF [SDY_2328] | -
Psicoselysine transporter via diffusion (extracellular) | Psicoselysine [extracellular space] <-> Psicoselysine [periplasm] | several | - | ompC [SDY_0861] or ompF [SDY_2328] | -
Ribose 5-phosphate transport via diffusion (extracellular to periplasm) | Alpha-D-Ribose 5-phosphate [extracellular space] <-> Alpha-D-Ribose 5-phosphate [periplasm] | several | - | ompF [SDY_2328] or ompC [SDY_0861] | -
Phospho-L-serine transport via diffusion (extracellular to periplasm) | O-Phospho-L-serine [extracellular space] <-> O-Phospho-L-serine [periplasm] | several | - | ompF [SDY_2328] or ompC [SDY_0861] | -
Ribose transport via diffusion (extracellular to periplasm) | D-Ribose [extracellular space] <-> D-Ribose [periplasm] | several | - | ompF [SDY_2328] or ompC [SDY_0861] | -
L-rhamnose transport via diffusion (extracellular to periplasm) | L-Rhamnose [extracellular space] <-> L-Rhamnose [periplasm] | several | - | ompC [SDY_0861] or ompF [SDY_2328] | -
L-serine transport via diffusion (extracellular to periplasm) | L-Serine [extracellular space] <-> L-Serine [periplasm] | several | - | ompF [SDY_2328] or ompC [SDY_0861] | -
Shikimate transport via diffusion (extracellular to periplasm) | Shikimate [extracellular space] <-> Shikimate [periplasm] | several | - | ompF [SDY_2328] or ompC [SDY_0861] | -
Selenite transport via diffusion (extracellular to periplasm) | Selenite [extracellular space] <-> Selenite [periplasm] | several | - | ompF [SDY_2328] or ompC [SDY_0861] | -
Thymidine transport via diffusion (extracellular to periplasm) | Thymidine [extracellular space] <-> Thymidine [periplasm] | several | - | ompF [SDY_2328] or ompC [SDY_0861] | -
Thiamine transport via diffusion (extracellular to periplasm) | Thiamin [extracellular space] <-> Thiamin [periplasm] | several | - | ompF [SDY_2328] or ompC [SDY_0861] | -
SO2 transport via diffusion (extracellular to periplasm) | Sulfur dioxide [extracellular space] <-> Sulfur dioxide [periplasm] | several | - | ompF [SDY_2328] or ompC [SDY_0861] | -
Sulfite transport via diffusion (extracellular to periplasm) | Sulfite [extracellular space] <-> Sulfite [periplasm] | several | - | ompF [SDY_2328] or ompC [SDY_0861] | -
Sulfate transport via diffusion (extracellular to periplasm) | Sulfate [extracellular space] <-> Sulfate [periplasm] | several | - | ompF [SDY_2328] or ompC [SDY_0861] | -
Phospho-L-threonine transport via diffusion (extracellular to periplasm) | L-Threonine O-3-phosphate [extracellular space] <-> L-Threonine O-3-phosphate [periplasm] | several | - | ompF [SDY_2328] or ompC [SDY_0861] | -
Spermidine transport via diffusion (extracellular to periplasm) | Spermidine [extracellular space] <-> Spermidine [periplasm] | several | - | ompF [SDY_2328] or ompC [SDY_0861] | -
L-threonine transport via diffusion (extracellular to periplasm) | L-Threonine [extracellular space] <-> L-Threonine [periplasm] | several | - | ompF [SDY_2328] or ompC [SDY_0861] | -
Thymine transport via diffusion (extracellular to periplasm) | Thymine [extracellular space] <-> Thymine [periplasm] | several | - | ompF [SDY_2328] or ompC [SDY_0861] | -
Succinate transport via diffusion (extracellular to periplasm) | Succinate [extracellular space] <-> Succinate [periplasm] | several | - | ompF [SDY_2328] or ompC [SDY_0861] | -
Trimethylamine N-oxide transport via diffusion (extracellular to periplasm) | Trimethylamine N-oxide [extracellular space] <-> Trimethylamine N-oxide [periplasm] | several | - | ompF [SDY_2328] or ompC [SDY_0861] | -
Trimethylamine transport via diffusion (extracellular to periplasm) | Trimethylamine [extracellular space] <-> Trimethylamine [periplasm] | several | - | ompF [SDY_2328] or ompC [SDY_0861] | -
Sucrose transport transport via diffusion (extracellular to periplasm) | Sucrose [extracellular space] <-> Sucrose [periplasm] | several | - | ompF [SDY_2328] or ompC [SDY_0861] | -
Sulfoaceate transport via diffusion (extracellular to periplasm) | Sulfoacetate [extracellular space] <-> Sulfoacetate [periplasm] | several | - | ompC [SDY_0861] or ompF [SDY_2328] | -
D-tartrate transport via diffusion (extracellular to periplasm) | D-tartrate [extracellular space] <-> D-tartrate [periplasm] | several | - | ompC [SDY_0861] or ompF [SDY_2328] | -
Tartrate transport via diffusion (extracellular to periplasm) | L-tartrate [extracellular space] <-> L-tartrate [periplasm] | several | - | ompF [SDY_2328] or ompC [SDY_0861] | -
Taurine transport via diffusion (extracellular to periplasm) | Taurine [extracellular space] <-> Taurine [periplasm] | several | - | ompF [SDY_2328] or ompC [SDY_0861] | -
Thiocyanate transport via diffusion (extracellular to periplasm) | Thiocyanate [extracellular space] <-> Thiocyanate [periplasm] | several | - | ompF [SDY_2328] or ompC [SDY_0861] | -
Thiosulfate transport via diffusion (extracellular to periplasm) | Thiosulfate [extracellular space] <-> Thiosulfate [periplasm] | several | - | ompF [SDY_2328] or ompC [SDY_0861] | -
Trehalose transport via diffusion (extracellular to periplasm) | Trehalose [extracellular space] <-> Trehalose [periplasm] | several | - | ompF [SDY_2328] or ompC [SDY_0861] | -
L-tryptophan transport via diffusion (extracellular to periplasm) | L-Tryptophan [extracellular space] <-> L-Tryptophan [periplasm] | several | - | ompF [SDY_2328] or ompC [SDY_0861] | -
Tetracycline transport via diffusion (extracellular to periplasm) | Tetracycline [extracellular space] <-> Tetracycline [periplasm] | several | - | ompC [SDY_0861] or ompF [SDY_2328] | -
Tungstate transport via diffusion (extracellular to periplasm) | Tungstate [extracellular space] <-> Tungstate [periplasm] | several | - | ompC [SDY_0861] or ompF [SDY_2328] | -
Tyramine transport via diffusion (extracellular to periplasm) | Tyramine [extracellular space] <-> Tyramine [periplasm] | several | - | ompF [SDY_2328] or ompC [SDY_0861] | -
Phopho-L-tyrosine transport via diffusion (extracellular to periplasm) | Phosphotyrosine [extracellular space] <-> Phosphotyrosine [periplasm] | several | - | ompC [SDY_0861] or ompF [SDY_2328] | -
Uracil transport via diffusion (extracellular to periplasm) | Uracil [extracellular space] <-> Uracil [periplasm] | several | - | ompF [SDY_2328] or ompC [SDY_0861] | -
Urea transport via diffusion (extracellular to periplasm) | Urea [extracellular space] <-> Urea [periplasm] | several | - | ompF [SDY_2328] or ompC [SDY_0861] | -
L-tyrosine transport via diffusion (extracellular to periplasm) | L-Tyrosine [extracellular space] <-> L-Tyrosine [periplasm] | several | - | ompF [SDY_2328] or ompC [SDY_0861] | -
UDP-N-acetyl-D-glucosamine transport via diffusion (extracellular to periplasm) | UDP-N-acetyl-D-glucosamine [extracellular space] <-> UDP-N-acetyl-D-glucosamine [periplasm] | several | - | ompF [SDY_2328] or ompC [SDY_0861] | -
L-valine transport via diffusion (extracellular to periplasm) | L-Valine [extracellular space] <-> L-Valine [periplasm] | several | - | ompF [SDY_2328] or ompC [SDY_0861] | -
Xanthine transport via diffusion (extracellular to periplasm) | Xanthine [extracellular space] <-> Xanthine [periplasm] | several | - | ompF [SDY_2328] or ompC [SDY_0861] | -
XMP transport via diffusion (extracellular to periplasm) | Xanthosine 5'-phosphate [extracellular space] <-> Xanthosine 5'-phosphate [periplasm] | several | - | ompF [SDY_2328] or ompC [SDY_0861] | -
UDP-N-acetyl-D-galactosamine transport via diffusion (extracellular to periplasm) | UDP-N-acetyl-D-galactosamine [extracellular space] <-> UDP-N-acetyl-D-galactosamine [periplasm] | several | - | ompF [SDY_2328] or ompC [SDY_0861] | -
UDPgalactose transport via diffusion (extracellular to periplasm) | UDPgalactose [extracellular space] <-> UDPgalactose [periplasm] | several | - | ompF [SDY_2328] or ompC [SDY_0861] | -
Xanthosine transport via diffusion (extracellular to periplasm) | Xanthosine [extracellular space] <-> Xanthosine [periplasm] | several | - | ompF [SDY_2328] or ompC [SDY_0861] | -
UDP-D-glucuronate transport via diffusion (extracellular to periplasm) | UDP-D-glucuronate [extracellular space] <-> UDP-D-glucuronate [periplasm] | several | - | ompF [SDY_2328] or ompC [SDY_0861] | -
UDPglucose transport via diffusion (extracellular to periplasm) | UDPglucose [extracellular space] <-> UDPglucose [periplasm] | several | - | ompF [SDY_2328] or ompC [SDY_0861] | -
L-xylulose transport via diffusion (extracellular to periplasm) | L-Xylulose [extracellular space] <-> L-Xylulose [periplasm] | several | - | ompF [SDY_2328] or ompC [SDY_0861] | -
D-xylose transport via diffusion (extracellular to periplasm) | D-Xylose [extracellular space] <-> D-Xylose [periplasm] | several | - | ompF [SDY_2328] or ompC [SDY_0861] | -
Zinc (Zn+2) transport via diffusion (extracellular to periplasm) | Zinc [extracellular space] <-> Zinc [periplasm] | several | - | ompF [SDY_2328] or ompC [SDY_0861] | -
UMP transport via diffusion (extracellular to periplasm) | UMP [extracellular space] <-> UMP [periplasm] | several | - | ompF [SDY_2328] or ompC [SDY_0861] | -
D-sorbitol transport via diffusion (extracellular to periplasm) | D-Sorbitol [extracellular space] <-> D-Sorbitol [periplasm] | several | - | ompF [SDY_2328] or ompC [SDY_0861] | -
Selenate transport via diffusion (extracellular to periplasm) | Selenate [extracellular space] <-> Selenate [periplasm] | several | - | ompF [SDY_2328] or ompC [SDY_0861] | -
D-arabinose transport via diffusion (extracellular to periplasm) | D Arabinose [extracellular space] <-> D Arabinose [periplasm] | several | - | ompF [SDY_2328] or ompC [SDY_0861] | -